12-methyl-trans-tridec-2-enoyl-ACP (cpd11564) in ModelSEED biochemistry

formula C25H45N2O8PRS, charge -1, mass 565.0

Formed in:
- 12-methyl-3-hydroxy-tridecanoyl-ACP <=> H2O + 12-methyl-trans-tridec-2-enoyl-ACP (rxn05427, EC 4.2.1.0)
Consumed in:
- NADPH + H+ + 12-methyl-trans-tridec-2-enoyl-ACP <=> NADP + 12-methyl-tridecanoyl-ACP (rxn05428, EC 1.3.1.0)
- NADH + H+ + 12-methyl-trans-tridec-2-enoyl-ACP <=> NAD + 12-methyl-tridecanoyl-ACP (rxn05449, EC 1.3.1.0)